B3GAT3: pathway-derived functional interactions
Reactome functional interaction network. Organism: Homo sapiens.

B3GAT3 acts on [catalysis] AGRN, BCAN, BGN, CSPG4, CSPG5, DCN, GPC1, GPC2, GPC3, GPC4, GPC5, GPC6, HSPG2, NCAN, SDC1, SDC2, SDC3, SDC4, VCAN.
B3GAT3 is acted on by [expression control] CREB1, ETS1, STAT1, STAT3.